A pathway curated in 590 organisms.

Sub-pathway: dUMP from dCTP
Step 1 of 1:
- dCTP deaminase, dUMP-forming (EC 3.5.4.30), 94 proteins: dCTP + 2 H2O = dUMP + NH4(+) + diphosphate

Sub-pathway: dUMP from dCTP (dUTP route)
Step 1 of 2:
- dCTP deaminase (EC 3.5.4.13), 335 proteins: dCTP + H2O + H(+) = dUTP + NH4(+)
- Probable deoxyuridine 5'-triphosphate nucleotidohydrolase (EC 3.6.1.23), 1 protein: dUTP + H2O = dUMP + diphosphate + H(+)
Step 2 of 2:
- Deoxyuridine 5'-triphosphate nucleotidohydrolase (EC 3.6.1.23), 437 proteins: dUTP + H2O = dUMP + diphosphate + H(+)
- Probable deoxyuridine 5'-triphosphate nucleotidohydrolase (EC 3.6.1.23), 12 proteins: dUTP + H2O = dUMP + diphosphate + H(+)
- Deoxyuridine 5'-triphosphate nucleotidohydrolase, mitochondrial (EC 3.6.1.23), 2 proteins: dUTP + H2O = dUMP + diphosphate + H(+)
- Deoxyuridine 5'-triphosphate nucleotidohydrolase YncF (EC 3.6.1.23), 1 protein: dUTP + H2O = dUMP + diphosphate + H(+)
- SPbeta prophage-derived deoxyuridine 5'-triphosphate nucleotidohydrolase YosS (EC 3.6.1.23), 1 protein: dUTP + H2O = dUMP + diphosphate + H(+)

Pathway: dUMP biosynthesis (pyrimidine metabolism).
